MIR1185-2 (Homo sapiens): relations recorded in Comparative Toxicogenomics Database

MIR1185-2 is affected by aflatoxin B1 [PMID 30157460]; benzo[a]pyrene [PMID 27901495]; bisphenol A [PMID 31601247]; cyclosporin A [PMID 27989131]; fulvestrant [PMID 31601247]; sodium arsenite [PMID 28972549].